Paper: PMC3076195
Pathway figure: Working model of molecular mechanism(s) by which chronic Pb2+ exposure disrupts synapse formation and plasticity in developing hippocampal neurons
